thiosulfate--thiol sulfurtransferase
Rhea reaction RHEA:14505

Enzyme classification: EC 2.8.1.3, thiosulfate--thiol sulfurtransferase
Equation: thiosulfate + 2 glutathione = glutathione disulfide + hydrogen sulfide + sulfite + 2 H(+)
Left side:
- thiosulfate [trioxidosulfanidosulfate(1−)]: CHEBI:33542; formula HO3S2, charge -1; SMILES O=S(=O)([O-])S
- 2 x glutathione [glutathionate(1−)]: CHEBI:57925; formula C10H16N3O6S, charge -1; SMILES [NH3+][C@@H](CCC(=O)N[C@@H](CS)C(=O)NCC(=O)[O-])C(=O)[O-]
Right side:
- glutathione disulfide [glutathione disulfide(2−)]: CHEBI:58297; formula C20H30N6O12S2, charge -2; SMILES [NH3+][C@@H](CCC(=O)N[C@@H](CSSC[C@H](NC(=O)CC[C@H]([NH3+])C(=O)[O-])C(=O)NCC(=O)[O-])C(=O)NCC(=O)[O-])C(=O)[O-]
- hydrogen sulfide [hydrosulfide]: CHEBI:29919; formula HS, charge -1; SMILES [SH-]
- sulfite: CHEBI:17359; formula O3S, charge -2; SMILES O=S([O-])[O-]
- 2 x H(+) [hydron]: CHEBI:15378; formula H, charge 1; SMILES [H+]
Reaction SMILES (left to right): [H]SS(=O)(=O)[O-].[NH3+][C@@H](CCC(=O)N[C@@H](CS)C(=O)NCC(=O)[O-])C(=O)[O-].[NH3+][C@@H](CCC(=O)N[C@@H](CS)C(=O)NCC(=O)[O-])C(=O)[O-]>>[NH3+][C@@H](CCC(=O)N[C@@H](CSSC[C@H](NC(=O)CC[C@H]([NH3+])C(=O)[O-])C(=O)NCC(=O)[O-])C(=O)NCC(=O)[O-])C(=O)[O-].[H][S-].O=S([O-])[O-].[H+].[H+]
Status: approved, chemically balanced.
Gene Ontology function: GO:0050337 thiosulfate-thiol sulfurtransferase activity
Cross-references: KEGG R01875; MetaCyc THIOSULFATE--THIOL-SULFURTRANSFERASE-RXN
Comment: Multi-step reaction: RHEA:55976 and RHEA:79851

Enzymes curated in Swiss-Prot (1 proteins, 1 organisms):
- Homo sapiens (Human): TSTD1, Thiosulfate:glutathione sulfurtransferase (Q8NFU3; curator inference)

Literature: PMID:14484816, PMID:383018
